Text mining of the figure suggests these Homo sapiens genes: NRG1, ERBB4, ERBB2

Caption: Effects of anticancer drugs that induce oxidative stress on endothelial cells. Trastuzumab inhibits HER2/4 pathway, blocking activation of AKT and its regulatory effect on mitochondrial respiration, with consequent ROS accumulation. The latter causes the inhibition of eNOS activity. DOX, is able to directly bind eNOS, inhibiting NO production and inducing RNS and ROS accumulation.
Paper: Cardiac Nonmyocyte Cell Functions and Crosstalks in Response to Cardiotoxic Drugs. Jessica Gambardella, et al. Oxid Med Cell Longev. 2017;2017:1089359. PMC5671742, F2
Pathway figure: Anticancer drugs that induce oxidative stress on endothelial cells
